microRNA: miR‐199a‐5p
Species: Homo sapiens
Database: miRTarBase
Content: experimentally tested microRNA to target interactions; genes are those of the organism named

Repressed targets with strong evidence (1):
- SRSF1 (serine and arginine rich splicing factor 1): Luciferase reporter assay, Western blotting, qRT-PCR (site UUUGGAGAGGGCUCACUGGA); PMID 38411272
